Organism: Escherichia coli
Category: Metabolite Pathway / Drug Action

Summary
Cefonicid is a second-generation cephalosporin administered intravenously or intramuscularly. It is used for urinary tract infections, lower respiratory tract infections, and soft tissue and bone infections. Cefonicid exhibits an anti-bacterial mode of action. It works by binding to and inhibiting bacterial penicillin-binding proteins (PBPs). Upon binding to PBPs, ertapenem inhibits bacterial cell wall synthesis by interfering with the lengthening and strengthening of the peptidoglycan portion of the cell wall, thereby inhibiting cell wall synthesis.

Proteins
Penicillin-binding protein 1A (mrcA, P02918)

Compounds and other labels in the diagram
Cefonicid; D-Alanine; D-Aspartic acid; Penicillin; Peptide

References
PMID 29126136, PMID 32119447, PMID 3882429, PMID 9278503, PMID 16738553

Pathway: Cefonicid Action Pathway (SMP0175252, PW176943)